Reactions of EC class 1.14.12 outside named pathways (BKMS-react)

- nitric oxide dioxygenase (EC 1.14.12.17): 2 nitric oxide + 2 O2 + NADPH = 2 nitrate + NADP+ + H+
   note: see R05724 (NADH); natural substrates
   ids: KEGG R05725; MetaCyc R621-RXN; SABIO-RK 5319; BRENDA BR29136
- nitric oxide dioxygenase (EC 1.14.12.17): 2 nitric oxide + 2 O2 + NADH = 2 nitrate + NAD+ + H+
   note: see R05725 (NADPH); natural substrates
   ids: KEGG R05724; MetaCyc R621-RXN_WOP; SABIO-RK 5318; BRENDA BR29136_WOP
- 2-Hydroxyquinoline 5,6-dioxygenase (EC 1.14.12.16): quinolin-2-ol + NADH + H+ + O2 = 2,5,6-trihydroxy-5,6-dihydroquinoline + NAD+
   note: natural substrates
   ids: KEGG R05157; MetaCyc 1.14.12.16-RXN; BRENDA BR595
- 2-halobenzoate 1,2-dioxygenase (EC 1.14.12.13): 2-fluorobenzoate + NADH + O2 = catechol + fluoride + NAD+ + CO2
   note: natural substrates
   ids: MetaCyc RXN-10442; BRENDA BS288611
- 2-halobenzoate 1,2-dioxygenase (EC 1.14.12.13): 2-bromobenzoate + NADH + O2 = catechol + bromide + NAD+ + CO2
   note: natural substrates
   ids: MetaCyc RXN-10443; BRENDA BS288612
- 2-halobenzoate 1,2-dioxygenase (EC 1.14.12.13): 2-iodobenzoate + NADH + O2 = catechol + iodide + NAD+ + CO2
   note: natural substrates
   ids: MetaCyc RXN-10444; BRENDA BS288613
- nitroarene dioxygenase (EC 1.14.12.23): 1,3-dinitrobenzene + NADH + O2 = 4-nitrocatechol + nitrite + NAD+
   note: natural substrates
   ids: MetaCyc RXN-16800; BRENDA BS433074
- nitroarene dioxygenase (EC 1.14.12.23): 2,3-dinitrotoluene + NADH + O2 = 4-methyl-3-nitrocatechol + nitrite + NAD+
   note: natural substrates
   ids: MetaCyc RXN-16796; BRENDA BS433156
- nitroarene dioxygenase (EC 1.14.12.23); 2,4-dinitrotoluene dioxygenase (EC 1.14.12.24): 3-nitrotoluene + NADH + O2 = 4-methylcatechol + nitrite + NAD+
   note: natural substrates
   ids: MetaCyc RXN-8814; BRENDA BS433262
- nitroarene dioxygenase (EC 1.14.12.23); 2,4-dinitrotoluene dioxygenase (EC 1.14.12.24): 4-nitrotoluene + NADH + O2 = 4-methylcatechol + nitrite + NAD+
   note: natural substrates
   ids: MetaCyc RXN-16798; BRENDA BS433294
- nitric oxide dioxygenase (EC 1.14.12.17): NADH + Fe3+ = NAD+ + Fe2+
   note: natural substrates
   ids: KEGG R00092; SABIO-RK 674; BRENDA BS370236
- nitric oxide dioxygenase (EC 1.14.12.17): nitrite + NADH = NO + NAD+ + H2O
   note: natural substrates
   ids: SABIO-RK 10987; BRENDA BS375206
- 2-halobenzoate 1,2-dioxygenase (EC 1.14.12.13): 2-halobenzoate + dioxygen + NADH + H+ = catechol + halide anion + CO2 + NAD+
   note: natural substrates
   ids: MetaCyc RXN-13706
- nitroarene dioxygenase (EC 1.14.12.23): 1-chloro-3-nitrobenzene + dioxygen + NADH = 3-chlorocatechol + nitrite + NAD+
   note: natural substrates
   ids: MetaCyc RXN-16794
- nitroarene dioxygenase (EC 1.14.12.23): 1-chloro-3-nitrobenzene + dioxygen + NADH = 4-chlorocatechol + nitrite + NAD+
   note: natural substrates
   ids: MetaCyc RXN-16795
- 2,4-dinitrotoluene dioxygenase (EC 1.14.12.24): 2,4-dinitrotoluene + dioxygen + NADH = 4-methyl-3-nitrocatechol + NAD+ + nitrite
   note: natural substrates
   ids: MetaCyc RXN-16797
- nitroarene dioxygenase (EC 1.14.12.23): 3,4-dinitrotoluene + dioxygen + NADH = 4-methyl-6-nitrocatechol + nitrite + NAD+
   note: natural substrates
   ids: MetaCyc RXN-16799
- nitroarene dioxygenase (EC 1.14.12.23): 1,4-dinitrobenzene + dioxygen + NADH = 4-nitrocatechol + nitrite + NAD+
   note: natural substrates
   ids: MetaCyc RXN-16801
- nitroarene dioxygenase (EC 1.14.12.23): 2-chloro-4-nitrotoluene + dioxygen + NADH = 3-chloro-4-methylcatechol + nitrite + NAD+
   note: natural substrates
   ids: MetaCyc RXN-16802
- nitroarene dioxygenase (EC 1.14.12.23): 2-chloro-6-nitrotoluene + dioxygen + NADH = 4-chloro-3-methylcatechol + nitrite + NAD+
   note: natural substrates
   ids: MetaCyc RXN-16803
- biphenyl 2,3-dioxygenase (EC 1.14.12.18): 4-bromodiphenyl ether + dioxygen + NADH + H+ = 4-bromo-2,3-dihydrodiol-diphenyl ether + NAD+
   note: natural substrates
   ids: MetaCyc RXN-17341
-  (EC 1.14.12.M4): 4-(propan-2-yl)aniline + dioxygen + NADH + H+ = 4-isopropylcatechol + ammonium + NAD+
   note: natural substrates
   ids: MetaCyc RXN-21356
-  (EC 1.14.12.M4): aniline + dioxygen + NADH + H+ = catechol + ammonium + NAD+
   note: natural substrates
   ids: MetaCyc RXN-21357
-  (EC 1.14.12): 3-hydroxydibenzofuran + NADH + dioxygen + H+ = 2,2,3,4'-tetrahydroxybiphenyl + NAD+
   note: natural substrates
   ids: MetaCyc RXN-23304
- chlorobenzene dioxygenase (EC 1.14.12.26): 1,2,3-trichlorobenzene + dioxygen + NADH + H+ = (1R,2S)-3,4,5-trichlorocyclohexa-3,5-diene-1,2-diol + NAD+
   note: natural substrates
   ids: MetaCyc RXN-9881
- nitric oxide dioxygenase (EC 1.14.12.17): NO + O2 + e- = NO3-
   note: natural substrates, generic
   ids: BRENDA BS402802
- p-cumate 2,3-dioxygenase (EC 1.14.12.25): p-cumate + NADH + H+ + O2 = 2,3-dihydroxy-2,3-dihydro-p-cumate + NAD+
   note: natural substrates
   ids: BRENDA BS436537
- 3-phenylpropanoate dioxygenase (EC 1.14.12.19): (2E)-3-phenylprop-2-enoate + NADH + H+ + O2 = (2E)-3-(2,3-dihydroxyphenyl)prop-2-enoate + NAD+
   note: natural substrates
   ids: BRENDA BR49803
- benzene 1,2-dioxygenase (EC 1.14.12.3): 2 cyclohexene + 2 O2 + 2 NADH + 2 H+ = 2-cyclohexen-1-ol + cis-1,2-cyclohexanediol + 2 NAD+ + H2O
   note: natural substrates
   ids: BRENDA BS390196
- toluene dioxygenase (EC 1.14.12.11): 4-xylene + NADH + H+ + O2 = 4-xylenol + NAD+ + H2O
   note: natural substrates
   ids: BRENDA BS402365
- 3-phenylpropanoate dioxygenase (EC 1.14.12.19): 3-phenylpropionate + NADH + H+ + O2 = 3-(2,3-dihydroxyphenyl)propionate + NAD+
   note: natural substrates
   ids: BRENDA BS374998
- phthalate 4,5-dioxygenase (EC 1.14.12.7): luciferin + O2 + ATP = oxyluciferin + AMP + diphosphate + CO2 + light
   note: natural substrates, generic
   ids: BRENDA BS231420